Lipid IV(A) biosynthesis in Shigella flexneri

Class: Glycolipid biosynthesis

Sub-pathway: lipid IV(A) from (3R)-3-hydroxytetradecanoyl-[acyl-carrier-protein] and UDP-N-acetyl-alpha-D-glucosamine
Step 1 of 6: Acyl-[acyl-carrier-protein]--UDP-N-acetylglucosamine O-acyltransferase, gene lpxA (SF0171), UniProt P0A724, EC 2.3.1.129
  a (3R)-hydroxyacyl-[ACP] + UDP-N-acetyl-alpha-D-glucosamine = a UDP-3-O-[(3R)-3-hydroxyacyl]-N-acetyl-alpha-D-glucosamine + holo-[ACP] [RHEA:67812]
  Location: Cytoplasm
  Function: Involved in the biosynthesis of lipid A, a phosphorylated glycolipid that anchors the lipopolysaccharide to the outer membrane of the cell.
  Evidence for the pathway: by sequence model
Step 2 of 6: UDP-3-O-acyl-N-acetylglucosamine deacetylase, gene lpxC (SF0093), UniProt P0A728, EC 3.5.1.108
  a UDP-3-O-[(3R)-3-hydroxyacyl]-N-acetyl-alpha-D-glucosamine + H2O = a UDP-3-O-[(3R)-3-hydroxyacyl]-alpha-D-glucosamine + acetate [RHEA:67816]
  Cofactors: Zn(2+)
  Evidence for the pathway: by sequence model
Step 3 of 6: UDP-3-O-(3-hydroxymyristoyl)glucosamine N-acyltransferase, gene lpxD (SF0169), UniProt P65324, EC 2.3.1.191
  a UDP-3-O-[(3R)-3-hydroxyacyl]-alpha-D-glucosamine + a (3R)-hydroxyacyl-[ACP] = a UDP-2-N,3-O-bis[(3R)-3-hydroxyacyl]-alpha-D-glucosamine + holo-[ACP] + H(+) [RHEA:53836]
  UDP-3-O-[(3R)-3-hydroxytetradecanoyl]-alpha-D-glucosamine + (3R)-hydroxytetradecanoyl-[ACP] = UDP-2-N,3-O-bis[(3R)-3-hydroxytetradecanoyl]-alpha-D-glucosamine + holo-[ACP] + H(+) [RHEA:17817]
  Function: Catalyzes the N-acylation of UDP-3-O-(hydroxytetradecanoyl)glucosamine using 3-hydroxytetradecanoyl-ACP as the acyl donor. Is involved in the biosynthesis of lipid A, a phosphorylated glycolipid that anchors the lipopolysaccharide to the outer membrane of the cell.
  Evidence for the pathway: by sequence model
Step 4 of 6: UDP-2,3-diacylglucosamine hydrolase, gene lpxH (SF0455), UniProt Q83M28, EC 3.6.1.54
  UDP-2-N,3-O-bis[(3R)-3-hydroxytetradecanoyl]-alpha-D-glucosamine + H2O = 2-N,3-O-bis[(3R)-3-hydroxytetradecanoyl]-alpha-D-glucosaminyl 1-phosphate + UMP + 2 H(+) [RHEA:25213]
  Cofactors: Mn(2+)
  Location: Cell inner membrane; Peripheral membrane protein; Cytoplasmic side
  Function: Hydrolyzes the pyrophosphate bond of UDP-2,3-diacylglucosamine to yield 2,3-diacylglucosamine 1-phosphate (lipid X) and UMP by catalyzing the attack of water at the alpha-P atom. Involved in the biosynthesis of lipid A, a phosphorylated glycolipid that anchors the lipopolysaccharide to the outer membrane of the cell.
  Evidence for the pathway: by sequence model
Step 5 of 6: Lipid-A-disaccharide synthase, gene lpxB (SF0172), UniProt Q83SL3, EC 2.4.1.182
  2-N,3-O-bis[(3R)-3-hydroxytetradecanoyl]-alpha-D-glucosaminyl 1-phosphate + UDP-2-N,3-O-bis[(3R)-3-hydroxytetradecanoyl]-alpha-D-glucosamine = lipid A disaccharide (E. coli) + UDP + H(+) [RHEA:22668]
  a lipid X + a UDP-2-N,3-O-bis[(3R)-3-hydroxyacyl]-alpha-D-glucosamine = a lipid A disaccharide + UDP + H(+) [RHEA:67828]
  Evidence for the pathway: by sequence model
Step 6 of 6: Tetraacyldisaccharide 4'-kinase, gene lpxK (SF0911), UniProt Q83RY7, EC 2.7.1.130
  a lipid A disaccharide + ATP = a lipid IVA + ADP + H(+) [RHEA:67840]
  Function: Transfers the gamma-phosphate of ATP to the 4'-position of a tetraacyldisaccharide 1-phosphate intermediate (termed DS-1-P) to form tetraacyldisaccharide 1,4'-bis-phosphate (lipid IVA).
  Evidence for the pathway: by sequence model
